Plaunol D
KEGG compound C09168

Properties
Formula: C20H22O7
Exact mass: 374.1366
Mol weight: 374.38

Classification
Phytochemical compounds > Terpenoids > Diterpenoids (C20) > Clerodanes

Cross-references
CAS: 66302-50-9
PubChem: 11360
KNApSAcK: C00003472
NIKKAJI: J37.234J
